Pathway figure: Schematic depiction of the pathway for CaMK-dependent signaling
Paper: Evolutionary and functional perspectives on signaling from neuronal surface to nucleus. Samuel M. Cohen, et al. Biochem Biophys Res Commun. ;460(1):88-99. PMC4701207, F7
Candidate Homo sapiens genes, from OCR of the figure and alias matching: CA1, CALM1, CALM2, CALM3, KRIT1, CAMKMT, PHGDH, CAMKK2, CAMK4, CREB1, CREB3, CREB5, CREB3L1, CREB3L2, CREB3L3, CREB3L4, CREM, ATF1, ATF2

Caption: A schematic depiction of the pathway for CaMK-dependent signaling. Graphical abstract from Ref. []. Cartoon representations of the various players are used for the sake of simplicity. The dodecameric structure of the CaMKII enables intramultimer autophosphorylation and persistent activation in the case of α/βCaMKII, as shown in the work of Schulman and colleagues [], and provides a large capacity to trap and transport Ca2+/CaM in the case of γCaMKII. Thus, the evolutionary development of CaMKII involvement for signaling upstream of the classic CaMK cascade (Soderling and colleagues and Means and associates [,]) offers multiple functional advantages.
